Central Metabolism in Staphylococcus aureus subsp. aureus N315
Subsystem of iSB619, a genome-scale metabolic model of Staphylococcus aureus subsp. aureus N315. It holds 2 reactions and 10 genes.

- H2O + NADP+ + Succinic semialdehyde → 2 H+ + NADPH + Succinate in the cytosol. Succinate-semialdehyde dehydrogenase (NADP) (EC 1.2.1.79, 1.2.1.16), encoded by SA_RS11060.
- ADP [cytosol] + 4 H+ [extracellular space] + Phosphate [cytosol] ⇌ ATP [cytosol] + H2O [cytosol] + 3 H+ [cytosol]. ATP synthase (four protons for one ATP) (EC 3.6.3.14), encoded by SA_RS10985 and SA_RS10960 and SA_RS10980 and SA_RS10965 and SA_RS10970 and SA_RS11000 and SA_RS10990 and SA_RS10995 and SA_RS10975.